MNXR197232: reaction in the MetaNetX namespace

Reaction: (4-methoxyindol-3-ylmethyl)isothiocyanate (MNXM10211) + sulfate (MNXM58) = 4-methoxy-3-indolylmethyl glucosinolate aglycone (MNXM1363460)
Mass and charge balanced.
Compounds:
- (4-methoxyindol-3-ylmethyl)isothiocyanate (MNXM10211; chebi:136938), C11H10N2OS, charge 0, SMILES COC1=CC=CC2=C1C(CN=C=S)=CN2
- sulfate (MNXM58; chebi:16189), O4S, charge -2, SMILES O=S(=O)([O-])[O-]
- 4-methoxy-3-indolylmethyl glucosinolate aglycone (MNXM1363460; metacycM:CPDQT-432), C11H10N2O5S2, charge -2, SMILES COC1=C2C(C/C([S-])=N/OS(=O)(=O)[O-])=CNC2=CC=C1

The same reaction in each source database:
- MetaCyc RXNQT-4360: 4-methoxy-3-indolylmethyl glucosinolate aglycone => 4-methoxy-3-indolylmethylisothiocyanate + sulfate
